BPESC1 (Homo sapiens): relations recorded in Comparative Toxicogenomics Database
Pathway Commons computed the links between genes from records about chemicals. Many just mean that two genes share a chemical or a treatment in the cited papers.

BPESC1 is affected by CGP 52608 [PMID 28238834]; Resveratrol [PMID 23557933]; aflatoxin B1 [PMID 22100608]; benzo[a]pyrene [PMID 27901495]; propofol [PMID 35238236]; valproic acid [PMID 29154799].
BPESC1 is in a complex with RORA.